Hypothetical outcomes for demyelinated axon.Denuded axon impermissive for myelination
Myelin Recovery in Multiple Sclerosis: The Challenge of Remyelination. Maria Podbielska, et al. Brain Sci. 2013 Sep;3(3):1282-1324. PMC4061877, Figure 4

Hypothetical outcomes for demyelinated axon.Denuded axon impermissive for myelination. (A,B): remyelination failure and axonal death. Oligodendrocyte ensheathing. (C,D): remyelination leading to long-term neuroregeneration and functional recovery. (A) Transforming growth factor-β 1 (TGF-β1), secreted by resident microglial and astroglial cells, stimulates astrocytes in MS lesions to re-express the Notch ligand Jagged1 []. Contact-mediated activation of canonical Notch signaling by ligand Jagged 1 inhibits oligodendrocyte progenitor cells (OPC) differentiation and impermissive for proliferation []. (B) The denuded axon impermissive for myelination through surface expression of inhibitory molecules, such as PSA-NCAM [], and interactions between axonal LINGO-1 binding to oligodendroglial Nogo-A [,,] prevent further myelination. (C) Activation of a non-canonical Notch signaling pathway triggered by axonal ligands including F3/contactin-1 in OPC [,]. (D) Axonal laminin and L1 bind oligodendroglial integrin (and then dystroglycan receptor) and contactin-2 promoting oligodendrocyte survival and myelination []. Additional abbreviations: L1, axonal cell adhesion molecule; MAG, myelin-associated glycoprotein; MOG, myelin oligodendrocyte glycoprotein; NgR1; Nogo-receptor 1; OPC, oligodendrocyte progenitor cell; PSA-NCAM, polysialic acid-neural cell adhesion molecule.

Automatic matches of the figure's words to Homo sapiens gene names (unchecked): LINGO1, TGFBI, MOG, MAG
